MNXR169591: tRNA(Thr) (cytosine(32)-N(3))-methyltransferase

Reaction: N(3)-methylcytidine(32) in tRNA(Ser) + S-adenosyl-L-homocysteine = cytidine(32) in tRNA(Ser) + S-adenosyl-L-methionine
Not balanced or not checked.
Compounds:
- N(3)-methylcytidine(32) in tRNA(Ser) (MNXM1090572; rheaG:12849)
- S-adenosyl-L-homocysteine (MNXM1102167; chebi:57856), C14H20N6O5S, charge 0, SMILES NC1=NC=NC2=C1N=CN2[C@@H]1O[C@H](CSCC[C@H]([NH3+])C(=O)[O-])[C@@H](O)[C@H]1O
- cytidine(32) in tRNA(Ser) (MNXM1090574; rheaG:12851)
- S-adenosyl-L-methionine (MNXM1363767; chebi:59789), C15H23N6O5S, charge 1, SMILES C[S+](CC[C@H]([NH3+])C(=O)[O-])C[C@H]1O[C@@H](N2C=NC3=C2N=CN=C3N)[C@H](O)[C@@H]1O
EC numbers: 2.1.1.268 (tRNA(Thr) (cytosine(32)-N(3))-methyltransferase)

The same reaction in each source database:
- Rhea 50956: cytidine(32) in tRNA(Ser) + S-adenosyl-L-methionine = N(3)-methylcytidine(32) in tRNA(Ser) + S-adenosyl-L-homocysteine + H(+)
